Pathway figure: Signaling pathways and targeted therapy for myocardial infarction
Paper: Signaling pathways and targeted therapy for myocardial infarction. Qing Zhang, et al. Signal Transduct Target Ther. 2022;7:78. PMC8913803, F6
Possible Homo sapiens genes, matched automatically to the figure's text: KLF5, SMAD2, SMAD3, SMAD7, SMAD4, ANO1, DKK2, LRP6, LRP5, APC, GSK3B, CTNNB1
Possible Mus musculus genes, matched automatically to the figure's text: Klf5, Smad2, Smad3, Smad7, Smad4, Ano1, Dkk2, Lrp6, Lrp5, Apc, Ctnnb1, Mir497

Caption: a TGF-β/SMADs signaling pathway and targeted therapy in MI. After TGF-β family binds to TGFβRII, TGFβRI is phosphorylated on specific serine and threonine residues, and finally forms a heterocomplex. The receptor complex reacts with the downstream effector molecule SMADs protein and eventually regulates the transcription of the target gene. RI receptors type I, RII receptors type II, TF transcriptional factor, R-Smad receptor-regulated Smad, Co-Smad common Smad, I-Smad inhibitory Smad, TMAO trimethylamine N-oxide, KLF5 Kruppel-like factor 5, Cytl1 cytokine-Like 1, ANO1 Anoctamin-1, CTRP9 C1q/tumor necrosis factor-related protein-9. b Wnt/β-catenin signaling pathway and targeted therapy in MI. Wnt signaling is considered as a basic growth regulation pathway. The binding of Wnt to the Frizzled receptor family and low-density lipoprotein receptor-related protein 5 (LRP5) or LRP6 co-receptors stimulates the canonical Wnt/β-catenin signaling pathway, thereby regulating the stability of β-catenin and context-related transcription. Wnt wingless, LRP LDL receptor-related protein, APC adenomatous polyposis coli, GSK-3β glycogen synthase kinase 3β, VEGF vascular endothelial growth factor, SMAD small mother against decapentaplegic, IL interleukin, DKK2 Dickkopf-related protein 2
